L-tryptophan biosynthesis in Dictyoglomus thermophilum (strain ATCC 35947 / DSM 3960 / H-6-12)

Class: Amino-acid biosynthesis

Sub-pathway: L-tryptophan from chorismate
Step 2 of 5: Anthranilate phosphoribosyltransferase, gene trpD (DICTH_0531), UniProt B5YD05, EC 2.4.2.18
  N-(5-phospho-beta-D-ribosyl)anthranilate + diphosphate = 5-phospho-alpha-D-ribose 1-diphosphate + anthranilate [RHEA:11768]
  Cofactors: Mg(2+)
  Evidence for the pathway: by sequence model
Step 5 of 5: Tryptophan synthase alpha chain, gene trpA (DICTH_0535), UniProt B5YD09, EC 4.2.1.20
  (1S,2R)-1-C-(indol-3-yl)glycerol 3-phosphate + L-serine = D-glyceraldehyde 3-phosphate + L-tryptophan + H2O [RHEA:10532]
  Function: The alpha subunit is responsible for the aldol cleavage of indoleglycerol phosphate to indole and glyceraldehyde 3-phosphate.
  Evidence for the pathway: by sequence model
